Leucodopachrome (cpd03330) in ModelSEED biochemistry

formula C9H8NO4, charge -1, mass 194.0; SMILES O=C([O-])[C@@H]1Cc2cc(O)c(O)cc2N1; InChIKey JDWYRSDDJVCWPB-LURJTMIESA-M

Synonyms: 2-Carboxy-2,3-dihydro-5,6-dihydroxyindole; 2-carboxy-2,3-dihydro-5,6-dihydroxyindole; cyclo-Dopa; cyclo-dopa

KEGG C05604; MetaCyc CPD-8652; BiGG 2c23dh56dhoxin

Formed in:
- L-Dopa + L-Dopachrome <=> Dopaquinone + Leucodopachrome (rxn02609)
- Dopaquinone + A <=> Leucodopachrome + AH2 (rxn06286)
- Dopaquinone => H+ + Leucodopachrome (rxn11972)
- CO + DHI => Leucodopachrome (rxn31456)
Consumed in:
- Leucodopachrome => CO2 + H+ + DHI (rxn03338, EC 4.1.1.-)
- UDP-glucose + Leucodopachrome => UDP + H+ + cyclo-Dopa 5-O-glucoside (rxn14249, EC 2.4.1.-)
- H+ + Leucodopachrome + Betalamic acid <=> H2O + Betanidin (rxn15805)
- Leucodopachrome + UDP-GLUCOSE => UDP + H+ + cyclo-Dopa 5-O-glucoside (rxn24958, EC 2.4.1.-)